Participants:
- choline (outside): CHEBI:15354; formula C5H14NO, charge 1; SMILES C[N+](C)(C)CCO
- n x H(+) [hydron] (inside): CHEBI:15378; formula H, charge 1; SMILES [H+]
- choline (inside): CHEBI:15354; formula C5H14NO, charge 1; SMILES C[N+](C)(C)CCO
- n x H(+) [hydron] (outside): CHEBI:15378; formula H, charge 1; SMILES [H+]
Reaction SMILES (left to right): C[N+](C)(C)CCO.[H+].[H+].[H+].[H+].[H+]>>C[N+](C)(C)CCO.[H+].[H+].[H+].[H+].[H+]
Status: approved, transport across a membrane, chemically balanced.

Enzymes curated in Swiss-Prot (29 proteins, 14 organisms):
- Homo sapiens (Human): SLC44A4, Choline transporter-like protein 4 (Q53GD3; experimental; PMID:23651124, PMID:28013291); SLC44A2, Choline transporter-like protein 2 (Q8IWA5; experimental; PMID:10677542, PMID:20665236, PMID:23651124, PMID:33789160); SLC44A5, Choline transporter-like protein 5 (Q8NCS7; curator inference; PMID:23651124, PMID:40972734); SLC44A1, Choline transporter-like protein 1 (Q8WWI5; experimental; PMID:19357133, PMID:31855247, PMID:33789160)
- Mus musculus (Mouse): Slc44a5, Choline transporter-like protein 5 (Q5RJI2; by similarity); Slc44a1, Choline transporter-like protein 1 (Q6X893; experimental; PMID:15474312, PMID:19357133); Slc44a2, Choline transporter-like protein 2 (Q8BY89; by similarity); Slc44a4, Choline transporter-like protein 4 (Q91VA1; by similarity)
- Rattus norvegicus (Rat): Slc44a2, Choline transporter-like protein 2 (B4F795; experimental; PMID:19236841); Slc44a4, Choline transporter-like protein 4 (Q6MG71; by similarity); Slc44a1, Choline transporter-like protein 1 (Q8VII6; experimental; PMID:19236841)
- Torpedo marmorata (Marbled electric ray): slc44a1, Choline transporter-like protein 1 (Q9I9B9; experimental; PMID:12675144)
- Bos taurus (Bovine): SLC44A4, Choline transporter-like protein 4 (A3KMY4; by similarity); SLC44A2, Choline transporter-like protein 2 (A5D7H3; by similarity)
- Cavia porcellus (Guinea pig): SLC44A2, Choline transporter-like protein 2 (Q810F1; by similarity)
- Danio rerio (Zebrafish) (Brachydanio rerio): slc44a5a, Choline transporter-like protein 5-A (A5PMW0; by similarity); slc44a5b, Choline transporter-like protein 5-B (B0S5A7; by similarity); slc44a2, Choline transporter-like protein 2 (Q7SYC9; by similarity); slc44a4, Choline transporter-like protein 4 (Q7T2B0; by similarity)
- Dictyostelium discoideum (Social amoeba): slc44a2, Choline transporter-like protein 2 (Q54I48; by similarity)
- Macaca fascicularis (Crab-eating macaque) (Cynomolgus monkey): SLC44A5, Choline transporter-like protein 5 (Q95JW2; by similarity)
- Pongo abelii (Sumatran orangutan) (Pongo pygmaeus abelii): SLC44A2, Choline transporter-like protein 2 (Q5R5L9; by similarity)
- Salmo salar (Atlantic salmon): slc44a2, Choline transporter-like protein 2 (B5X3W7; by similarity)
- Sus scrofa (Pig): SLC44A4, Choline transporter-like protein 4 (A5PF08; by similarity); SLC44A2, Choline transporter-like protein 2 (F1S584; by similarity)
- Xenopus laevis (African clawed frog): slc44a4, Choline transporter-like protein 4 (Q6GN42; by similarity); slc44a2, Choline transporter-like protein 2 (Q6IP59; by similarity); slc44a1, Choline transporter-like protein 1 (Q6IR74; by similarity)
- Xenopus tropicalis (Western clawed frog) (Silurana tropicalis): slc44a5, Choline transporter-like protein 5 (B0JZD0; by similarity)

Literature: PMID:33789160, PMID:19357133, PMID:19236841

These participants make up RHEA:75463: choline(out) + n H(+)(in) = choline(in) + n H(+)(out)
